Type: synthetic organic

Targets:
1. D2 receptor [DRD2] (allosteric modulator, negative, selective; pKB 6.4; human; PMID 25108820)
2. D3 receptor [DRD3] (allosteric modulator, negative, selective; pKi 9.0; human; PMID 25583363)

Ligand: SB269652